Pathway: pentose phosphate pathway
Organism: Hahella chejuensis (strain KCTC 2396)

Class: Carbohydrate degradation

Sub-pathway: D-ribose 5-phosphate from D-ribulose 5-phosphate (non-oxidative stage)
Step 1 of 1: Ribose-5-phosphate isomerase A, gene rpiA (HCH_01062), UniProt Q2SN31, EC 5.3.1.6
  aldehydo-D-ribose 5-phosphate = D-ribulose 5-phosphate [RHEA:14657]
  Function: Catalyzes the reversible conversion of ribose-5-phosphate to ribulose 5-phosphate.
  Evidence for the pathway: by sequence model
